Curated chemical-gene interactions, Comparative Toxicogenomics Database
Organism: Rattus norvegicus

The compound results in increased expression of protein:
- Il10, Il1b, Il1r2, Tnf (PMID 15550091)
- Il1a, Il6 (PMID 16192389)
- Cntf (PMID 17971355)
- Cxcl1 (PMID 16597438)
- Ifng (PMID 18089291)
- Mycbp2 (PMID 14756816)
- Ptgs2 (PMID 11099482)

The compound results in increased expression of mRNA:
- Il1b, Il6, Tnf (PMID 15135310)
- Bdkrb1 (PMID 10647872)
- Cdkn1a (PMID 10451498)
- Cntf (PMID 17971355)
- Il10 (PMID 15550091)
- Mycbp2 (PMID 14756816)
- Nos2 (PMID 11289658)
- Ptgs2 (PMID 11099482)

The compound results in increased expression of:
- Hamp, Il1b, Il6, Tnf (PMID 19721414)

The compound results in decreased expression of protein:
- Cntf (PMID 18090921)
- Nefl (PMID 15275793)
- Thbd (PMID 12707536)

The compound results in decreased expression of:
- Hjv, Slc40a1 (PMID 19721414)

The compound results in decreased activity of protein:
- Cat (PMID 9089641)

The compound results in increased degradation of protein:
- Nefl (PMID 15275793)

The compound results in increased activity of protein:
- Pla2g2a (PMID 12604694)

The compound affects the localization of protein:
- Tacr1 (PMID 17257769)

The compound results in decreased expression of mRNA:
- Thbd (PMID 12707536)

Interactions in context:
- [the compound co-treated with Lipopolysaccharides] results in increased expression of CSF2 protein (PMID 16192389)
- BRL 44408 inhibits the reaction [Clonidine inhibits the reaction [the compound results in increased expression of IFNG protein]] (PMID 16192389)
- Clonidine inhibits the reaction [the compound results in increased expression of IFNG protein] (PMID 16192389)
- BRL 44408 inhibits the reaction [Clonidine inhibits the reaction [the compound results in increased expression of IL1A protein]] (PMID 16192389)
- Clonidine inhibits the reaction [the compound results in increased expression of IL1A protein] (PMID 16192389)
- Lipopolysaccharides promotes the reaction [the compound results in increased expression of IL1A protein] (PMID 16192389)
- BRL 44408 inhibits the reaction [Clonidine inhibits the reaction [the compound results in increased expression of IL1B protein]] (PMID 16192389)
- Clonidine inhibits the reaction [the compound results in increased expression of IL1B protein] (PMID 16192389)
- Lipopolysaccharides promotes the reaction [the compound results in increased expression of IL1B protein] (PMID 16192389)
- BRL 44408 inhibits the reaction [Clonidine inhibits the reaction [the compound results in increased expression of IL2 protein]] (PMID 16192389)
- Clonidine inhibits the reaction [the compound results in increased expression of IL2 protein] (PMID 16192389)
- Lipopolysaccharides promotes the reaction [the compound results in increased expression of IL2 protein] (PMID 16192389)
- Lipopolysaccharides promotes the reaction [the compound results in increased expression of IL6 protein] (PMID 16192389)
- calpain inhibitor III inhibits the reaction [the compound results in increased degradation of NEFL protein] (PMID 15275793)
- NPPA protein results in decreased susceptibility to the compound (PMID 10330004)
- bolinaquinone inhibits the reaction [the compound results in increased activity of PLA2G2A protein] (PMID 12604694)
- Dexamethasone inhibits the reaction [the compound results in increased expression of PTGS2 mRNA] (PMID 11099482)
- Dexamethasone inhibits the reaction [the compound results in increased expression of PTGS2 protein] (PMID 11099482)
- Flurbiprofen inhibits the reaction [the compound results in increased expression of PTGS2 mRNA] (PMID 11099482)
- Flurbiprofen inhibits the reaction [the compound results in increased expression of PTGS2 protein] (PMID 11099482)
- Flurbiprofen inhibits the reaction [the compound results in increased localization of and results in increased activity of RELA protein] (PMID 11291649)
- Panax notoginseng extract analog inhibits the reaction [the compound results in increased expression of RELA protein] (PMID 18637019)
- Saponins analog inhibits the reaction [the compound results in increased expression of RELA protein] (PMID 18637019)
- the compound results in increased localization of and results in increased activity of RELA protein (PMID 11291649)
- SST protein inhibits the reaction [the compound results in increased expression of TNF protein] (PMID 15834315)
- BRL 44408 inhibits the reaction [Clonidine inhibits the reaction [the compound results in increased expression of TNF protein]] (PMID 16192389)
- Clonidine inhibits the reaction [the compound results in increased expression of TNF protein] (PMID 16192389)
- Sodium Chloride inhibits the reaction [the compound results in increased expression of TNF protein] (PMID 15834313)
- Thalidomide inhibits the reaction [the compound results in increased expression of TNF protein] (PMID 16597438)
- [the compound co-treated with Lipopolysaccharides] results in increased expression of TNF protein (PMID 16192389)

Effects on cell and tissue processes:
- 4-bromophenacyl bromide inhibits the reaction [the compound results in increased vasoconstriction], in Liver, Blood Vessels (PMID 3104084)
- Indomethacin inhibits the reaction [the compound results in increased vasoconstriction], in Liver, Blood Vessels (PMID 3104084)
- Masoprocol inhibits the reaction [the compound results in increased vasoconstriction], in Liver, Blood Vessels (PMID 3104084)
- the compound results in increased vasoconstriction, in Liver, Blood Vessels (PMID 3104084)

Compound: Zymosan (MeSH D015054)
